Possible Homo sapiens genes, matched automatically to the figure's text: CD36, MICE, HGF, POR
Possible Mus musculus genes, matched automatically to the figure's text: Cd36, Hgf, Por

Caption: Dietary unsaturated fatty acids enter the liver via fatty acid transporters where they are oxidized for energy purposes or detoxified by P450s. Inactivation of the P450 system as a result of Por deletion leads to hepatic accumulation of unsaturated fatty acids and a reduction of plasma lipid levels. Hepatic lipid accumulation triggers the activation of the nuclear receptor CAR (and possibly PXR), leading to P450 induction and liver growth. The overexpression of P450s is aimed at re-establishing hepatic lipid homoeostasis and the prevention of toxicity via increased metabolism of unsaturated fatty acids. Inactivation of POR prevents this increased metabolism and ultimately leads to hepatic steatosis. The development of steatosis establishes a cyclical process that potentiates hepatic lipid accumulation and growth. The adverse effect of P450 induction is altered drug metabolism and environmental chemical detoxification, but, in addition, the increased production of oxidized lipids could result in development of oxidative stress.
Paper: Unsaturated fatty acid regulation of cytochrome P450 expression via a CAR-dependent pathway. Robert D. Finn, et al. Biochem J. 2009 Jan 1;417(Pt 1):43-54. PMC2605957, F7
Pathway figure: Unsaturated fatty acid regulation of cytochrome P450 expression via a CAR-dependent pathway
